Type: synthetic organic

Targets:
1. signal transducer and activator of transcription 3 [STAT3] (inhibitor, binding; pKd 7.6; human; PMID 34141084)
2. signal transducer and activator of transcription 3 [STAT3] (inhibitor, binding; pKi 8.3; human; PMID 34141084)

Ligand: SD-91